Caption: Regulation of appetite by APDs. According to the proposed scheme, APDs enhance appetite through different receptor systems activating AMPK-NPY system, metabolic hormonal release via Ach pathway, or mesolimbic pathway. Blunt-ended black lines indicate inhibitions. Black arrows indicate stimulations. The upward arrow represents the upregulation of the NPY/AgRP signals while the downward arrow indicates the downward regulation of POMC. H1, Histamine receptor; M3, Muscarinic receptor; D2, Dopamine receptor; 5HT1a,2a,2c, Serotonin receptors; AMPK, AMP-activated protein kinase; NPY/AgRP, Neuropeptide Y/ agouti-related peptide; POMC, Proopiomelanocortin.
Paper: Understanding the Effects of Antipsychotics on Appetite Control. Sayani Mukherjee, et al. Front Nutr. 2021;8:815456. PMC8762106, F3
Pathway figure: Understanding the Effects of Antipsychotics on Appetite Control
